nuclear distribution protein NudE
KEGG ortholog K16738
Symbol: NDE1, NUDE

Diseases
- Lissencephaly (H00268)
- Microhydranencephaly (H01870)

Functional classification
- KEGG Orthology (KO) > Brite Hierarchies > Protein families: genetic information processing > Chromosome and associated proteins
- Chromosome and associated proteins > Eukaryotic type > Centrosome formation proteins > Nde1-Su48 complex

Genes in model organisms
- Homo sapiens (human): NDE1
- Mus musculus (house mouse): Nde1
- Rattus norvegicus (rat): Nde1
- Danio rerio (zebrafish): nde1

References
- Hirohashi Y et al. Centrosomal proteins Nde1 and Su48 form a complex regulated by phosphorylation. Oncogene 25:6048-55 (2006) doi:10.1038/sj.onc.1209637
- Feng Y and Walsh CA. Mitotic spindle regulation by Nde1 controls cerebral cortical size. Neuron 44:279-93 (2004) doi:10.1016/j.neuron.2004.09.023
- Vergnolle MA and Taylor SS. Cenp-F links kinetochores to Ndel1/Nde1/Lis1/dynein microtubule motor complexes. Curr Biol 17:1173-9 (2007) doi:10.1016/j.cub.2007.05.077
